Lipoprotein biosynthesis (signal peptide cleavage) in Syntrophomonas wolfei subsp. wolfei (strain DSM 2245B / Goettingen)

Class: Protein modification

Member: Lipoprotein signal peptidase, gene lspA (Swol_1287), UniProt Q0AXF8, EC 3.4.23.36
  Release of signal peptides from bacterial membrane prolipoproteins. Hydrolyzes -Xaa-Yaa-Zaa-|-(S,diacylglyceryl)Cys-, in which Xaa is hydrophobic (preferably Leu), and Yaa (Ala or Ser) and Zaa (Gly or Ala) have small, neutral side chains.
  Location: Cell membrane; Multi-pass membrane protein
  Function: This protein specifically catalyzes the removal of signal peptides from prolipoproteins.
  Evidence for the pathway: by sequence model
